Organism: Homo sapiens

Regulation collected from pathway and interaction resources:
1. Signalling regulators without a cited paper, each inhibits [this gene product]: PRKACA [KEGG]
2. Binding partners, no direction known: ACTR8 [HINT, SPIKE; PMID 16230350, 18922472, 17145710]; CD81 [HPRD, SPIKE; PMID 16169070]; GLI1 [KEGG]; HHIP [KEGG]; IGFBP2 [IntAct, Lit-BM-17, SPIKE; PMID 19095771]; INO80 [HINT, SPIKE; PMID 16230350, 29643506, 33961781, 17145710]; INO80E [HINT, SPIKE; PMID 16230350, 18922472, 21303910, 33961781, 17145710]; PTCH1 [KEGG]; REG3A [KEGG]; RET [KEGG]; RUVBL1 [HINT, SPIKE; PMID 16230350, 29643506, 33961781, 17145710]; RUVBL2 [HINT, SPIKE; PMID 16230350, 29643506, 33961781, 17145710]; ST13 [KEGG]; TAS2R38 [KEGG]; UIMC1 [HPRD, SPIKE; PMID 16169070]

Intercellular roles and location: intracellular

Target: INO80B
Identifier: Q9C086
Protein name: INO80 complex subunit B